Organism: Citrifermentans bemidjiense (strain ATCC BAA-1014 / DSM 16622 / JCM 12645 / Bem) (Geobacter bemidjiensis)

Sub-pathway: deamido-NAD(+) from nicotinate D-ribonucleotide
Step 1 of 1: Probable nicotinate-nucleotide adenylyltransferase, gene nadD (Gbem_3777), UniProt B5EEI3, EC 2.7.7.18
  nicotinate beta-D-ribonucleotide + ATP + H(+) = deamido-NAD(+) + diphosphate [RHEA:22860]
  Evidence for the pathway: by sequence model

Sub-pathway: quinolinate from iminoaspartate
Step 1 of 1: Quinolinate synthase, gene nadA (Gbem_3519), UniProt B5EC56, EC 2.5.1.72
  iminosuccinate + dihydroxyacetone phosphate => quinolinate + phosphate + 2 H2O + H(+) [RHEA:25888]
  Cofactors: [4Fe-4S] cluster
  Location: Cytoplasm
  Function: Catalyzes the condensation of iminoaspartate with dihydroxyacetone phosphate to form quinolinate.
  Evidence for the pathway: by sequence model

Pathway: NAD(+) biosynthesis (cofactor biosynthesis) in Citrifermentans bemidjiense (strain ATCC BAA-1014 / DSM 16622 / JCM 12645 / Bem) (Geobacter bemidjiensis).
